The Proline/Amino Acid Permease (PAAP) Family (TC 2.A.120)

Transporter Classification Database family. Class 2: Electrochemical Potential-driven Transporters; subclass 2.A: Porters (uniporters, symporters, antiporters). Superfamily: APC Superfamily.

The PAAP family consists of many proteins all of a uniform topology with a 5 + 5 TMS repeat in a 2 + 3 + 2 + 3 arrangement. These proteins show similarity to members of the LIVCS family (TC# 2.A.26) in the APC Superfamily (Vastermark et al. 2014). One member of this family has been functionally characterized, and it is listed with TC# 2.A.120.1.14 (Lehman et al. 2023). It is a proline uptake porter that is one of two proline uptake porters required for proline uptake in minimal media, and it is required for the establishment of S. aureus infections in skin and soft tissues (Lehman et al. 2023). A large majority of the genes encoding these transporters occur in operons or gene clusters encoding enzymes of amino acid metabolism. These incude proteases, sporulation proteins, amino acid aminotransferases, amino acid and oxo acid oxidoreductases, and amino acid tRNA synthetases.